Epithelial cell alarmin cytokines: Frontline mediators of the asthma inflammatory response
Epithelial cell alarmin cytokines: Frontline mediators of the asthma inflammatory response. Marc Duchesne, et al. Front Immunol. 2022;13:975914. PMC9616080, F2

TSLP signalling pathways through JAK1 and JAK2. TSLP signaling pathways require a heterodimer of IL-7Ra and TSLP receptor (TSLPR). Interaction between TSLP and its receptor cascades in a signaling pathway through JAK1 and JAK2 which varies depending on the cell type. JAK1 and JAK 2 can activate STAT1, STAT3 and STAT5 as well as NF-kB and MAP kinases through PI3K, but all these pathways have not been fully resolved. The outcome of activation also varies with the type of cell affected, but includes upregulation of IL-6, IL-8, cell proliferation; in dendritic cells, activation by TSLP causes their migration and maturation to a Th2 phenotype.

Candidate Homo sapiens genes, from OCR of the figure and alias matching: JAK1, STAT3, TSLP, STAT1, AKT1
